Pathway: D-galactose 6-phosphate degradation
Organism: Clostridium acetobutylicum (strain ATCC 824 / DSM 792 / JCM 1419 / IAM 19013 / LMG 5710 / NBRC 13948 / NRRL B-527 / VKM B-1787 / 2291 / W)

Class: Carbohydrate metabolism

Sub-pathway: D-tagatose 6-phosphate from D-galactose 6-phosphate
Step 1 of 1: Galactose-6-phosphate isomerase subunit LacA, gene lacA (CA_C2954), UniProt Q97F01, EC 5.3.1.26
  aldehydo-D-galactose 6-phosphate = keto-D-tagatose 6-phosphate [RHEA:13033]
  Evidence for the pathway: by sequence model
Step 1 of 1: Galactose-6-phosphate isomerase subunit LacB, gene lacB (CA_C2953), UniProt Q97F02, EC 5.3.1.26
  aldehydo-D-galactose 6-phosphate = keto-D-tagatose 6-phosphate [RHEA:13033]
  Evidence for the pathway: by sequence model
